TRAPPC11: pathway-derived functional interactions
Reactome functional interaction network. Organism: Homo sapiens.

- TRAPPC11 acts on [catalysis] CHM, CHML, GDI1, GDI2, RAB1A.
- TRAPPC11 is functionally linked, without direction, to [same complex] TRAPPC1, TRAPPC10, TRAPPC12, TRAPPC13, TRAPPC2B, TRAPPC2L, TRAPPC3, TRAPPC4, TRAPPC5, TRAPPC6A, TRAPPC6B, TRAPPC8, TRAPPC9.